Biotin biosynthesis in Xanthomonas oryzae pv. oryzae (strain PXO99A)

Class: Cofactor biosynthesis

Member: 8-amino-7-oxononanoate synthase, gene bioF (PXO_02875), UniProt B2SS66, EC 2.3.1.47
  6-carboxyhexanoyl-[ACP] + L-alanine + H(+) = (8S)-8-amino-7-oxononanoate + holo-[ACP] + CO2 [RHEA:42288]
  Cofactors: pyridoxal 5'-phosphate
  Function: Catalyzes the decarboxylative condensation of pimeloyl-[acyl-carrier protein] and L-alanine to produce 8-amino-7-oxononanoate (AON), [acyl-carrier protein], and carbon dioxide.
  Evidence for the pathway: by sequence model

Sub-pathway: biotin from 7,8-diaminononanoate
Step 1 of 2: ATP-dependent dethiobiotin synthetase BioD, gene bioD (PXO_03143), UniProt B2SQ77, EC 6.3.3.3
  (7R,8S)-7,8-diammoniononanoate + CO2 + ATP = (4R,5S)-dethiobiotin + ADP + phosphate + 3 H(+) [RHEA:15805]
  Cofactors: Mg(2+)
  Location: Cytoplasm
  Evidence for the pathway: by sequence model
Step 2 of 2: Biotin synthase, gene bioB (PXO_02874), UniProt B2SS67, EC 2.8.1.6
  (4R,5S)-dethiobiotin + (sulfur carrier)-SH + 2 reduced [2Fe-2S]-[ferredoxin] + 2 S-adenosyl-L-methionine = (sulfur carrier)-H + biotin + 2 5'-deoxyadenosine + 2 L-methionine + 2 oxidized [2Fe-2S]-[ferredoxin] [RHEA:22060]
  Cofactors: [4Fe-4S] cluster, [2Fe-2S] cluster
  Evidence for the pathway: by sequence model
